Protein-tyrosine kinase 2-beta (PTK2B, UniProt Q14289)

Organism: Homo sapiens
EC: 2.7.10.2

Regulation:
Calcium activates (+) Protein-tyrosine kinase 2-beta

Function:
Involved in calcium induced regulation of ion channel and activation of the map kinase signaling pathway. May represent an important signaling intermediate between neuropeptide activated receptors or neurotransmitters that increase calcium flux and the downstream signals that regulate neuronal activity. Interacts with the SH2 domain of Grb2. May phosphorylate the voltage-gated potassium channel protein Kv1.2. Its activation is highly correlated with the stimulation of c-Jun N-terminal kinase activity. Involved in osmotic stress-dependent SNCA 'Tyr-125' phosphorylation